Pathway figure: Astragalus Polysaccharide Reduces Blood Pressure, Renal Damage, and Dysfunction Through the TGFB1-ILK Pathway
Paper: Astragalus Polysaccharide Reduces Blood Pressure, Renal Damage, and Dysfunction Through the TGF-β1-ILK Pathway. Wei Zheng, et al. Front Pharmacol. 2021;12:706617. PMC8527034, F7
Candidate Homo sapiens genes, from OCR of the figure and alias matching: SMAD2, SMAD3, ILK
Candidate Mus musculus genes, from OCR of the figure and alias matching: Smad2, Smad3, Ilk

Caption: Working model for APS in the regulation of DOCA-induced hypertensive kidney modeling. After treatment with APS reduces the expression of ILK and downregulates the TGF-β/Smad signaling pathway to improve the kidney function and reduce the injury in hypertensive kidney.
